adducin
KEGG ortholog K18622
Symbol: ADD

[Diseases]
* Spastic quadriplegic cerebral palsy (H01097)
* High blood pressure (H01633)

[Functional classification]
* KEGG Orthology (KO) > Brite Hierarchies > Protein families: signaling and cellular processes > Cytoskeleton proteins
* Cytoskeleton proteins > Eukaryotic cytoskeleton proteins > Actin filaments / Microfilaments > Actin-binding proteins > Others

[Genes in model organisms]
* Homo sapiens (human): ADD1, ADD2, ADD3
* Mus musculus (house mouse): Add1, Add2, Add3
* Drosophila melanogaster (fruit fly): hts
* Caenorhabditis elegans (nematode): add-1, add-2
* Rattus norvegicus (rat): Add1, Add2, Add3
* Danio rerio (zebrafish): add3b, add1, add3a, add2
* Schizosaccharomyces pombe (fission yeast): SPOM_SPBC1289.14

[References]
* Matsuoka Y et al. Adducin: structure, function and regulation. Cell Mol Life Sci 57:884-95 (2000) doi:10.1007/PL00000731
